# clomipramine
Type: synthetic organic, approved drug

Targets:
1. α1A-adrenoceptor [ADRA1A] (antagonist; pKi 8.1; human; PMID 32608144)
2. DAT [SLC6A3] (inhibitor, inhibition; pKd 5.7; human; PMID 9537821)
3. Kir3.2 [Kcnj6] (channel blocker, antagonist; pIC50 4.4; mouse; PMID 15150531)
4. Kir3.4 [Kcnj5] (channel blocker, antagonist; pIC50 3.6; mouse; PMID 15150531)
5. NET [SLC6A2] (inhibitor, inhibition; pKd 7.4; human; PMID 9537821)
6. SERT [SLC6A4] (inhibitor, inhibition, selective; pKd 9.6; human; PMID 9537821)
7. SERT [SLC6A4] (inhibitor, inhibition, selective; pKi 9.7; human; PMID 9537821)